Organism: Homo sapiens
Source: DIANA-TarBase

Experimentally supported targets (232):
ABCC1, ABI3BP, ADAMTS2, ADM, AEN, AFF4, AFTPH, AHNAK, AKAP12, ANKIB1, ANKRD13C, ANKRD44, ARHGAP11A, ARHGAP18, ARHGAP5, ARID1A, ARNT2, ARRDC3, ASXL2, ATP11A, BAG4, BBC3, BCL2, BEND4, BEX2,
BRCA1, BRD1, BUB3, C20orf173, C2CD2, C5orf34, CAMK2N1, CAMK4, CAP1, CCL2, CCN2, CCNJ, CD2AP, CD48, CDCP1, CEBPB, CEP97, CLASP1, CLSTN1, CNN3, CNOT1, CNOT9, COL12A1, COPB1, COPS2,
CPEB4, CRIM1, CTDSPL2, CXCL2, DCAF17, DDHD1, DDIT4, DDX3X, DENND5B, DHCR24, DHX33, DIDO1, DNAH14, DYNC1LI2, DYNLL2, E2F7, EGLN1, EIF4A2, EML5, EP300, EPC2, ERO1B, EYA1, FBXO34, FIGN,
FLVCR1, FOS, FOSL2, FOXP1, FSTL1, G3BP1, G3BP2, GAS7, GATC, GDA, GOLGA6L4, GPAT3, GPCPD1, GPR183, H4C5, HAS2, HDIP1, HGSNAT, HK2, HLA-DQA2, HLA-DRB1, HMGB2, HNRNPA0, HNRNPU, HSPH1,
HUWE1, IKBIP, IL1A, INTS6, ITGA2, KDELR2, KHSRP, KLHDC10, KPNB1, LCOR, LIF, LPAR1, LRP1, LUM, MAP1B, MCL1, MED13, MEST, MFHAS1, MGA, MME, MNDA, MTCL2, MTPN, MYH10,
MYNN, NAB1, NAP1L1, NBN, NCOA3, NF1, NHLRC2, NIN, NR3C1, NUMB, NUP54, PAK3, PAM, PCNX4, PDE10A, PELI1, PGRMC2, PITPNB, PKIA, PKN2, PPARA, PRKCD, PSAP, PSD3, PTBP3,
PTEN, QKI, RAP1GAP2, RBBP7, RBM27, RC3H1, RCN1, RLF, RNF145, RNF19A, RNF24, RPLP0, RPRD1A, RPS8, RSPRY1, SAMD8, SCAMP2, SCRN1, SERPINE1, SIK2, SIRT1, SLC19A2, SLC25A25, SLC7A11, SMCHD1,
SNX4, SNX5, SPATA2, SPIDR, SPRED1, SRGN, ST8SIA4, STC2, STIP1, STRN, SWAP70, TAF15, TBC1D5, TBL1XR1, TGFBR2, THOC2, TMF1, TNPO1, TRANK1, TSPAN5, TTI1, UBA2, UBE2B, UBE2J1, UBE2Z,
UBE4A, UTP25, WDR37, WNK1, WWP1, XIAP, XRCC6, YY1, ZBTB4, ZBTB9, ZC3H11A, ZC3H12C, ZFAND3, ZFAND6, ZFP36L1, ZFP36L2, ZNF160, ZNF197, ZNF217, ZNF331, ZNF33A, ZNF429, ZNF439, ZNF587B, ZNF596,
ZNF606, ZNF627, ZNF638, ZNF655, ZNF700, ZNF721, ZXDC

microRNA: hsa-miR-181b-5p
